MNXR207048: reaction in the MetaNetX namespace

Reaction: turanose (MNXM1105981) [side 1] = turanose (MNXM1105981) [side 2]
Mass and charge balanced. Transport between compartments.

The same reaction in each source database:
- VMH TURAN_Dtex: D-Turanose [extracellular] => D-Turanose [periplasm]
